Reaction: ATP + H2O <-> Adenosine + Triphosphate (SABIO-RK)

Boophilus microplus: 5'-nucleotidase (EC 3.1.3.5), P52307. Source: Purification and properties of a novel nucleotide-hydrolysing enzyme (5'-nucleotidase) from Boophilus microplus (PMID 2539105).
  H2O + ATP => Adenosine + Triphosphate; rate law Michaelis-Menten; pH 7.5, 25 °C; concentration(ATP) 0 to 5e-05 M, Km(ATP) 1e-07 M, Vmax 0.0001033 mol s^-1 g^-1
Vaccinia virus: polynucleotide 5'-phosphatase (EC 3.1.3.33), OPG113 (P04298). Source: Mutational analysis of the RNA triphosphatase component of vaccinia virus mRNA capping enzyme (PMID 8709242).
  ATP + H2O => Triphosphate + Adenosine; rate law Michaelis-Menten; recombinant; pH 8, 37 °C; Km(ATP) 0.00043 M, concentration(ATP) 0.00025 to 0.002 M